Organism: Saccharomyces cerevisiae S288C
Source: Gene Ontology annotations (SGD)

Targets (2):
- RPL42B (S000001183), 60S ribosomal protein eL42 RPL42B: target of protein-lysine N-methyltransferase activity, genetic interaction, PMID 18957409; target of protein-lysine N-methyltransferase activity, mutant phenotype, PMID 18957409
- RPL42A (S000005106), 60S ribosomal protein eL42 RPL42A: target of protein-lysine N-methyltransferase activity, genetic interaction, PMID 18957409; target of protein-lysine N-methyltransferase activity, mutant phenotype, PMID 18957409

Protein: RKM3
Regulator gene: S000000234, protein-lysine N-methyltransferase
